Pathway figure: Single-cell technologies in dissecting medicinal plant cellular metabolism
Paper: Exploring specialized metabolic pathways in medicinal plants with single-cell and spatial omics. Guo Li, et al. Acta Pharm Sin B. 2026 May;16(5). PMC13198275, F4
Candidate Homo sapiens genes, from OCR of the figure and alias matching: BCKDHA, MIA, CS, PAM

Caption: Single-cell technologies in dissecting medicinal plant cellular metabolism. (A) Single-cell omics-assisted discovery of cryptic biosynthetic genes or novel pathways. For hyperforin, scRNA-seq facilitates the discovery and elucidation of de novo biosynthesis of the antidepressant hyperforin. The three modules involved in the pathway all take place in a type of rare cavity-adjacent cell, named “Hyper cells”. MEP module, plastid-localized methylerythritol phosphate pathway for providing prenyl unit donors; PIBP module, phloroisobutyrophenone pathway for generating PIBP precursor in cytosol; Prenylation module: the sequential prenylation and tandem cyclization steps for completing the hyperforin biosynthesis; BCKDHA, branched-chain amino acid dehydrogenase; CCL, a coenzyme A (CoA) ligase (CCL); PKS, polyketide synthase; PT1-PT4, prenyltransferases 1‒4. For benzylacetone, cell type-specific co-expression discovery of key enzymes for benzylacetone biosynthesis in Nicotiana attenuata. Green dots of varying intensity represent different enzymes with high expression across most of these cells. PAL4, phenylalanine ammonia-lyase 4; 4CL1, 4-coumarate-CoA ligase1; PKS2, polyketide synthase 2; AER1, alkenal reductase 1. For catechin ester, mesophyll cells-specific co-expression analysis enables the identification of a novel glycosylation step in the Tea catechin pathway. UGT72B23, UDP-glycosyltransferase. (B) Compartmented biosynthetic pathway of paclitaxel (Taxol) in T. mairei leaves. The steps occur in chloroplast, endoplasmic reticulum, and cytosol are coloured in pale blue, yellow and pink arrow, respectively. TXS, taxadiene synthase; T5αOH, taxane 5α-hydroxylase; TAT, taxadiene-5α-ol-O-acetyl transferase; T10βOH, taxane 10β-hydroxylase; T13αOH, taxane 13α-hydroxylase; T2αOH, taxane 2α-hydroxylase; T9αOH, taxane 9α-hydroxylase; T7βOH, taxane 7β-hydroxylase; T1βOH, taxane 1β-hydroxylase; TOT1, taxane oxetanase 1; TBT, taxane-2α-O-benzoyltransferase; DBAT, 10-deacetyl baccatin III-10-O-acetyltransferase; BAPT, baccatin III-3-amino,13-phenylpropanoyltransferase; T2′OGD, taxane 2′α-hydroxylase; T3′NBT, N-debenzoyl-taxol-3′-N-benzoyltransferase; PAM, phenylalanine aminomutase; PCL, β-phenylalanine coenzyme A ligase. (C) Cellular organization of MIAs biosynthesis in C. roseus leaves. Recent studies have provided the first comprehensive genomics, sc transcriptomics, and sc metabolomics overview of MIAs biosynthesis, which offer valuable insights into the architecture and regulation of MIAs biosynthetic routes. MEP and early secoiridoid pathways occur in IPAP cells, while vindoline intermediates are formed in epidermal cells, with final steps restricted to idioblasts and laticifers. The colour of the arrows represents the catalysed steps are distributed in corresponding cell types. GES, geraniol synthase; IRS, iridoid synthase; LAMT, loganic acid O-methyltransferase; SLS, secologanin synthase; TDC, tryptophan decarboxylase; STR, strictosidine synthase; SGD, strictosidine β-glucosidase; GS, geissoschizine synthase; GO, geissoschizine oxidase; SAT, stemmadenine O-acetyltransferase; PAS, precondylocarpine acetate synthase; DPAS, dehydroprecondylocarpine acetate synthase; CS, catharanthine synthase; TS, tabersonine synthase; T16H2, tabersonine 16-hydroxylase 2; 16OMT, 16-hydroxytabersonine O-methyltransferase; T3R, tabersonine 3-reductase; T3O, tabersonine 3-oxygenase; DMT, 2,3-dihydrotabersonine N-methyltransferase; D4H, deacetoxyvindoline 4-hydroxylase; DAT, deacetylvindoline O-acetyltransferase. (D) Regulatory network of the terpenoid pathway in Gossypium hirsutum secretory glandular cell. GoHSFA4a and GoNAC42 are constitutively expressed via GoPGF binding, while their expression can also be directly induced by pathogen and insect herbivore attack. These transcription factors subsequently activate genes in the MVA pathway, gossypol pathway and terpene synthases, thereby initiating synthesis of hemigossypol and volatile terpenes. Terpene volatilization is represented by curved arrowheads. Created with BioRender.com
